Organism: Escherichia coli K-12 MG1655
Location: Cytoplasm
General function: Involved in sugar:hydrogen symporter activity
Specific function: The phosphoenolpyruvate-dependent sugar phosphotransferase system (PTS), a major carbohydrate active -transport system, catalyzes the phosphorylation of incoming sugar substrates concomitant with their translocation across the cell membrane. This system is involved in N,N'-diacetylchitobiose transport

Reactions:
Protein N(pi)-phospho-L-histidine + Sugar <=> Protein histidine + Sugar phosphate (R03076)
Protein EIIA N(pi)-phospho-L-histidine + protein EIIB => protein EIIA + protein EIIB N(pi)-phospho-L-histidine/cysteine

Gene Ontology:
Component: cell part; membrane
Function: cation transmembrane transporter activity; cation:sugar symporter activity; ion transmembrane transporter activity; solute:cation symporter activity; substrate-specific transmembrane transporter activity; sugar:hydrogen symporter activity; transmembrane transporter activity; transporter activity
Process: carbohydrate transport; establishment of localization; phosphoenolpyruvate-dependent sugar phosphotransferase system; transport

References:
PMID 9097039, PMID 9278503, PMID 1630305, PMID 16738553, PMID 10913118, PMID 9405618, PMID 10913117, PMID 10913122, PMID 2179047

Protein: N,N'-diacetylchitobiose-specific phosphotransferase enzyme IIA component (chbA, b1736, UniProt P69791); also called EIIA-Chb, EIII-Chb, PTS system N,N'-diacetylchitobiose-specific EIIA component